Pathway: protoheme biosynthesis
Organism: Escherichia coli (strain 55989 / EAEC)

Class: Porphyrin-containing compound metabolism

Sub-pathway: protoheme from protoporphyrin-IX
Step 1 of 1: Ferrochelatase, gene hemH (EC55989_0488), UniProt B7L7A0, EC 4.98.1.1
  heme b + 2 H(+) = protoporphyrin IX + Fe(2+) [RHEA:22584]
  Location: Cytoplasm
  Function: Catalyzes the ferrous insertion into protoporphyrin IX.
  Evidence for the pathway: by sequence model
